RHEA:32355: delphinidin 3',5'-O-glucosyltransferase

Enzyme classification: EC 2.4.1.249, delphinidin 3',5'-O-glucosyltransferase
Equation: delphinidin 3-O-(6''-O-malonyl)-beta-D-glucoside + 2 UDP-alpha-D-glucose = ternatin C5 + 2 UDP + 2 H(+)
Left side:
- delphinidin 3-O-(6''-O-malonyl)-beta-D-glucoside [delphinidin 3-O-(6''-O-malonyl)-β-D-glucoside(2−)]: CHEBI:77887; formula C24H20O15, charge -2; SMILES O=C([O-])CC(=O)OC[C@H]1O[C@@H](Oc2cc3c([O-])cc([O-])cc3[o+]c2-c2cc(O)c(O)c(O)c2)[C@H](O)[C@@H](O)[C@@H]1O
- 2 x UDP-alpha-D-glucose [UDP-α-D-glucose(2−)]: CHEBI:58885; formula C15H22N2O17P2, charge -2; SMILES O=c1ccn([C@@H]2O[C@H](COP(=O)([O-])OP(=O)([O-])O[C@H]3O[C@H](CO)[C@@H](O)[C@H](O)[C@H]3O)[C@@H](O)[C@H]2O)c(=O)[nH]1
Right side:
- ternatin C5 [ternatin C5(2−)]: CHEBI:58912; formula C36H40O25, charge -2; SMILES O=C([O-])CC(=O)OC[C@H]1O[C@@H](Oc2cc3c([O-])cc([O-])cc3[o+]c2-c2cc(O[C@@H]3O[C@H](CO)[C@@H](O)[C@H](O)[C@H]3O)c(O)c(O[C@@H]3O[C@H](CO)[C@@H](O)[C@H](O)[C@H]3O)c2)[C@H](O)[C@@H](O)[C@@H]1O
- 2 x UDP [UDP(3−)]: CHEBI:58223; formula C9H11N2O12P2, charge -3; SMILES O=c1ccn([C@@H]2O[C@H](COP(=O)([O-])OP(=O)([O-])[O-])[C@@H](O)[C@H]2O)c(=O)[nH]1
- 2 x H(+) [hydron]: CHEBI:15378; formula H, charge 1; SMILES [H+]
Reaction SMILES (left to right): O=C([O-])CC(=O)OC[C@H]1O[C@@H](OC2=CC3=C([O-])/C=C([O-])\C=C\3[O+]=C2C2=CC(O)=C(O)C(O)=C2)[C@H](O)[C@@H](O)[C@@H]1O.O=C1C=CN([C@@H]2O[C@H](COP(=O)([O-])OP(=O)([O-])O[C@H]3O[C@H](CO)[C@@H](O)[C@H](O)[C@H]3O)[C@@H](O)[C@H]2O)C(=O)N1.O=C1C=CN([C@@H]2O[C@H](COP(=O)([O-])OP(=O)([O-])O[C@H]3O[C@H](CO)[C@@H](O)[C@H](O)[C@H]3O)[C@@H](O)[C@H]2O)C(=O)N1>>O=C([O-])CC(=O)OC[C@H]1O[C@@H](OC2=CC3=C([O-])C=C([O-])C=C3[O+]=C2C2=CC(O[C@@H]3O[C@H](CO)[C@@H](O)[C@H](O)[C@H]3O)=C(O)C(O[C@@H]3O[C@H](CO)[C@@H](O)[C@H](O)[C@H]3O)=C2)[C@H](O)[C@@H](O)[C@@H]1O.O=C1C=CN([C@@H]2O[C@H](COP(=O)([O-])OP(=O)([O-])[O-])[C@@H](O)[C@H]2O)C(=O)N1.O=C1C=CN([C@@H]2O[C@H](COP(=O)([O-])OP(=O)([O-])[O-])[C@@H](O)[C@H]2O)C(=O)N1.[H+].[H+]
Status: approved, chemically balanced.
Cross-references: MetaCyc RXN-13411; KEGG R10063
Comment: Multi-step reaction: RHEA:26498 and RHEA:26502

Literature: PMID:17668234
